Subunit: TNFSF14
Organism: Homo sapiens

Complexes listed under this subunit:
1. TNFSF14 x3 [PDB; PDB:4kg8, PDB:4en0]
2. TNFSF14-TNFRSF14 receptor complex: TNFSF14 x3, TNFRSF14 x3 [ComplexPortal, PDB; PMID 18613837, 20592286, 14755292, 37167762, 34709351, 35604387; PDB:4RSU, PDB:7msg, PDB:4rsu, PDB:5T2Q, PDB:5T2R, PDB:4EN0, PDB:4FHQ]